GPR84 antagonist 42E2
Type: synthetic organic

Targets:
GPR84 [GPR84] (antagonist; pKi 8.2; human; PMID 41870364)
GPR84 [GPR84] (antagonist; pIC50 6.6; human; PMID 41870364)